Possible Homo sapiens genes, matched automatically to the figure's text: ATG12, ULK1, ATG13, ATG101, MTOR
Possible Mus musculus genes, matched automatically to the figure's text: Atg12, Ulk1, Atg13, Atg101, Mtor

Caption: Insulin deficiency/hyperglycemia (type 1 diabetes), insulin resistance/hyperinsulinemia (type 2 diabetes) and other metabolic signals in the diabetic heart silmultaneously activate mTOR and inhibit AMPK, which inactivates ULK1 complex, a kinase essential for the activation of Vps34-Vps15-Beclin1 complex. Activated Vps34 induces the formation of double-membrane vesicles termed autophagosomes that sequester unwanted cellular components and deliver them to the lysosomes for degradation. LC3 and Atg12-Atg5-Atg16 complex also participate in the formation of autophagosomes. LC3-II is a commonly used marker for autophagosomes and autolysosomes.
Paper: Mitochondrial Quality Control in the Diabetic Heart. Qiangrong Liang, et al. J Mol Cell Cardiol. 2016 Jun;95:57-69. PMC6263145, F2
Pathway figure: Mitochondrial Quality Control in the Diabetic Heart
